A compound

## Properties
  Formula: C17H16O8
  Exact mass: 348.0845
  Mol weight: 348.30

## Reactions
  Aflatoxin B1 dialdehyde <=> this compound (R09412)
  this compound <=> 6-[2,3-Dihydroxy-1-(hydroxymethyl)propyl]-1,2-dihydro-7-hydroxy-9-methoxy-cyclopenta[c][1]benzopyran-3,4-dione (R09414)

## Pathways
  Metabolism of xenobiotics by cytochrome P450 (map00980)

The compound described above: 1,2,3,4-Tetrahydro-alpha,7-dihydroxy-beta-(hydroxymethyl)-9-methoxy-3,4-dioxocyclopenta[c][1]benzopyran-6-propanal
KEGG compound C19591

## Cross-references
  PubChem: 124490263
  ChEBI: 82582
